Organism: Pseudomonas aeruginosa PAO1
Source: PAMDB

## Proteins
2-methylcitrate dehydratase (prpD, PA0792); 2-methylcitrate synthase (prpC, PA0795); 4-aminobutyrate aminotransferase (gabT, PA0266); Acetate kinase (ackA, PA0836); Acetyl-CoA acetyltransferase (atoB, PA2001); Acetyl-coenzyme A carboxylase carboxyl transferase subunit alpha (accA, PA3639); Acetyl-coenzyme A carboxylase carboxyl transferase subunit beta (accD, PA3112); Acetyl-coenzyme A synthetase (acs, PA0887); Aconitate hydratase 2 (acnB, PA1787); Biotin carboxylase (accC, PA4848); Fatty acid oxidation complex subunit alpha (fadB, PA3014); Methylisocitrate lyase (prpB, PA0796); Phosphate acetyltransferase (pta, PA0835); Sodium/proline symporter (putP, PA0783); Succinyl-CoA ligase [ADP-forming] subunit alpha (sucD, PA1589); Succinyl-CoA ligase [ADP-forming] subunit beta (sucC, PA1588); Threonine dehydratase biosynthetic (ilvA, PA1326)

## Metabolites
(2Z)-2-aminobut-2-enoate; (2S,3S)-2-hydroxybutane-1,2,3-tricarboxylate; (S)-Lactaldehyde; (S)-Methylmalonic acid semialdehyde; 2-Ketobutyric acid; ADP; Acetic acid; Acetoacetyl-CoA; Acetyl-CoA; Acetylphosphate; Acrylyl-CoA; Adenosine monophosphate; Adenosine triphosphate; Ammonium; Carbon dioxide; Cis-2-Methylaconitate; Coenzyme A; D-Lactaldehyde; Dihydroxyacetone phosphate; Formic acid; Glycerol; Hydrogen carbonate; Hydrogen ion; L-Glutamate; L-Lactic acid; L-Threonine; L-Valine; Magnesium; Malonic semialdehyde; Malonyl-CoA; Methylcitric acid; Methylisocitric acid; NAD; NADH; Oxalacetic acid; Phosphate; Propanoyl phosphate; Propionic acid; Propionyl-CoA; Pyrophosphate; Pyruvaldehyde; Pyruvic acid; Succinic acid; Succinic acid semialdehyde; Succinyl-CoA; Water; alpha-Ketoglutarate; beta-Alanine; gamma-Aminobutyric acid

## Reactions of these enzymes among the pathway's metabolites
1. Adenosine diphosphate + propanoyl phosphate + ADP + Propanoyl phosphate => Adenosine triphosphate + Propionic acid; enzyme: Acetate kinase (ackA)
2. Succinyl-CoA + Adenosine diphosphate + Phosphate + ADP => Adenosine triphosphate + Coenzyme A + Succinic acid; enzyme: Succinyl-CoA ligase [ADP-forming] subunit alpha (sucD), Succinyl-CoA ligase [ADP-forming] subunit beta (sucC)

Pathway: Propanoate metabolism (PW000940, pae00640)